# RNF8
Organism: Homo sapiens
Modification: polyubiquitination
Protein name: E3 ubiquitin-protein ligase RNF8

Substrates and sites (the sources may list a subunit or partner of the modifying enzyme):
ACD: Lys147 [SIGNOR; PMID 22101936]